glycogen(starch) synthase

Organism: Saccharomyces cerevisiae S288C

Subunits:
glycogen(starch) synthase 1 (GSY1, UniProt P23337), EC 2.4.1.11. Transfers the glycosyl residue from UDP-Glc to the non-reducing end of alpha-1,4-glucan. Is believed to regulate the synthesis of glycogen.
glycogen(starch) synthase 2 (GSY2, UniProt P27472), EC 2.4.1.11. Transfers the glycosyl residue from UDP-Glc to the non-reducing end of alpha-1,4-glucan. Is believed to regulate the synthesis of glycogen.

Reactions catalysed:
Uridine diphosphate glucose + Glycogen <=> Uridine 5'-diphosphate + Glycogen